Reactions of a pathway with the enzymes measured for them
1. UDPglucose + Cyanidin <-> UDP + Cyanidin 3-O-glucoside
2. UDP-D-glucose + Cyanidin <-> UDP + Cyanidin 3-O-glucoside
   Hexosyltransferases (EC 2.4.1): Medicago truncatula UGT78G1 (A6XNC6)
3. UDPglucose + Pelargonidin 3-O-rutinoside <-> UDP + Pelargonidin 3-O-rutinoside 5-O-beta-D-glucoside
4. UDPglucose + Pelargonidin <-> UDP + Pelargonidin 3-O-glucoside
5. UDPglucose + Delphinidin <-> UDP + Delphinidin 3-O-glucoside
6. UDPglucose + Cyanidin 3-O-rutinoside <-> UDP + Cyanidin 3-O-rutinoside 5-O-beta-D-glucoside
7. Cyanidin 3-O-(6-O-p-coumaroyl)glucoside <-> Cyanidin 3-O-(6-O-p-coumaroyl)glucoside-5-O-glucoside
8. UDP-L-rhamnose + Pelargonidin 3-O-glucoside <-> UDP + Pelargonidin 3-O-rutinoside
9. UDP-L-rhamnose + Cyanidin 3-O-glucoside <-> UDP + Cyanidin 3-O-rutinoside
10. UDP-D-glucose + Pelargonidin <-> UDP + Pelargonidin 3-O-glucoside
   Hexosyltransferases (EC 2.4.1): Medicago truncatula UGT78G1 (A6XNC6)
11. UDP-D-glucose + Delphinidin <-> UDP + Delphinidin 3-O-glucoside
12. Malonyl-CoA + Pelargonidin 3-O-(6-caffeoyl-beta-D-glucoside) 5-O-beta-D-glucoside <-> Coenzyme A + 4'''-Demalonylsalvianin
13. Malonyl-CoA + 4'''-Demalonylsalvianin <-> Coenzyme A + Salvianin
   pelargonidin 3-O-(6-caffeoylglucoside) 5-O-(6-O-malonylglucoside) 4'''-malonyltransferase (EC 2.3.1.214): Salvia splendens Q6TXD2
14. Malonyl-CoA + Pelargonidin 3-O-glucoside <-> Coenzyme A + Pelargonidin 3-O-(6-O-malonyl-beta-D-glucoside)
15. Malonyl-CoA + Cyanidin 3-O-glucoside <-> Coenzyme A + Cyanidin 3-O-(6-O-malonyl-beta-D-glucoside)
16. Malonyl-CoA + Cyanidin 3-O-(6-O-p-coumaroyl)glucoside-5-O-glucoside <-> Coenzyme A + Malonylshisonin
   anthocyanin 5-O-glucoside 6'''-O-malonyltransferase (EC 2.3.1.172): Salvia splendens 5MAT1 (Q8W1W9)
17. UDPglucuronate + Cyanidin 3-O-(6-O-malonyl-beta-D-glucoside) <-> UDP + Cyanidin 3-O-beta-2-O-beta-glucuronosyl-6-O-malonylglucopyranoside
   glucuronosyltransferase (EC 2.4.1.17): Bellis perennis UGAT (Q5NTH0)
18. UDP-D-glucose + Pelargonidin 3-O-rutinoside <-> UDP + Pelargonidin 3-O-rutinoside 5-O-beta-D-glucoside
19. UDP-D-glucose + Cyanidin 3-O-rutinoside <-> UDP + Cyanidin 3-O-rutinoside 5-O-beta-D-glucoside
20. Cyanidin 3-O-glucoside <-> Peonidin 3-O-glucoside
21. Delphinidin 3-O-glucoside <-> Malvidin 3-O-glucoside
22. Delphinidin 3-O-glucoside <-> Petunidin 3-O-glucoside

Pathway: Anthocyanin biosynthesis (SABIO-RK).
Class: Biosynthesis of Other Secondary Metabolites